Gene set: FAHLGREN_21_NT_SIRNA_BIN_UP
Species: Arabidopsis thaliana
Database: PlantGSEA
Description: Over-represented 21 nt siRNA bins (Table S4 PubmedID:19307293)
Collection: Literature

Genes (4):
Pnsl5 TCP3 AT1G53233 AT1G51720
